3-methyladenine
Danio rerio, Comparative Toxicogenomics Database, MeSH C025946

Interactions in context:
- 3-methyladenine inhibits the reaction [fenvalerate results in decreased expression of SQSTM1 protein] (PMID 31734597)
- 3-methyladenine inhibits the reaction [fenvalerate results in decreased expression of TH protein] (PMID 31734597)

Effects on cell and tissue processes:
- 3-methyladenine inhibits the reaction [[fenvalerate affects dopamine metabolic process] which results in decreased abundance of Dopamine], in Embryo, Nonmammalian (PMID 31734597)
- 3-methyladenine inhibits the reaction [fenvalerate affects neuromuscular process controlling posture], in Embryo, Nonmammalian (PMID 31734597)
- 3-methyladenine inhibits the reaction [fenvalerate results in increased protein lipidation], in Embryo, Nonmammalian (PMID 31734597)
- 3-methyladenine inhibits the reaction [fenvalerate results in decreased swimming behavior] (PMID 31734597)
